# PAK2
Type: protein
Organism: Homo sapiens
Identifier: Q13177
Protein name: Serine/threonine-protein kinase PAK 2

Curated causal relations that act on it:
- CDC42 (Cell division control protein 42 homolog) up-regulates the activity of PAK2 by binding.
  Evidence (PMID 8107774; Mus musculus, brain): A new brain serine/threonine protein kinase may be a target for the p21ras-related proteins Cdc42 and Rac1. The kinase sequence is related to that of the yeast protein STE20, implicated in pheromone-response pathways.
- RAC1 (Ras-related C3 botulinum toxin substrate 1) up-regulates the activity of PAK2 by binding.
  Evidence (PMID 8107774; Mus musculus, brain): A new brain serine/threonine protein kinase may be a target for the p21ras-related proteins Cdc42 and Rac1. The kinase sequence is related to that of the yeast protein STE20, implicated in pheromone-response pathways.
- CDK12 (Cyclin-dependent kinase 12) up-regulates the activity of PAK2 by phosphorylation at Thr169 (TEAPAVVtEEEDDDE), Thr134 (LKFYDSNtVKQKYLS).
  Evidence (PMID 32483448; Homo sapiens, HGC-27 cell): Mechanistically, CDK12 directly binds to and phosphorylates PAK2 at T134/T169 to activate MAPK signaling pathway
- CyclinK/CDK12 (complex: CCNK, CDK12) up-regulates the activity of PAK2 by phosphorylation at Thr169 (TEAPAVVtEEEDDDE), Thr134 (LKFYDSNtVKQKYLS).
  Evidence (PMID 32483448; Homo sapiens, HGC-27 cell): Mechanistically, CDK12 directly binds to and phosphorylates PAK2 at T134/T169 to activate MAPK signaling pathway
- PAK2 (Serine/threonine-protein kinase PAK 2) up-regulates the activity of PAK2 by phosphorylation at Ser19 (PAPPVRMsSTIFSTG), Thr402 (PEQSKRStMVGTPYW), Ser197 (TKSIYTRsVIDPVPA), Ser141 (TVKQKYLsFTPPEKD), Ser55 (KPRHKIIsIFSGTEK), Ser192 (PRPDHTKsIYTRSVI), Ser20 (APPVRMSsTIFSTGG).
  Evidence (PMID 10075701; in vitro): Eight autophosphorylation sites were identified in Cdc42-activated gamma-PAK, six of which are in common with those previously reported in alpha-PAK, while Ser-19 and Ser-165 appear to be uniquely phosphorylated in the gamma-form. Further, the phosphorylation of Ser-141, Ser-165, and Thr-402 was found to correlate with gamma-PAK activation. The information resulting from manual Edman degradation and from automated sequencing clearly identified Ser-192, Ser-197, and Thr-402 as the phosphorylation sites
  Evidence (PMID 10075701; in vitro): Eight autophosphorylation sites were identified in Cdc42-activated gamma-PAK, six of which are in common with those previously reported in alpha-PAK, while Ser-19 and Ser-165 appear to be uniquely phosphorylated in the gamma-form. Further, the phosphorylation of Ser-141, Ser-165, and Thr-402 was found to correlate with gamma-PAK activation. Autophosphorylation of γ-PAK with MgATP alone takes place at Ser-19, Ser-20, Ser-55, Ser-192, and Ser-197.
- PAK2 (Serine/threonine-protein kinase PAK 2) up-regulates PAK2 by phosphorylation at Ser141 (TVKQKYLsFTPPEKD).
  Evidence (PMID 16837009; Homo sapiens): A dimeric kinase assembly underlying autophosphorylation in the p21 activated kinasesa key step in the activation process is the phosphorylation of the activation loop of one pak kinase domain by another, but little is known about the underlying recognition events that make this phosphorylation specific.
  Evidence (PMID 16204230; Homo sapiens, HEK-293 cell): Pak2 is autophosphorylated at eight sites;ser-141 and ser-165 in the regulatory domain and thr-402 in the activation loop are identified as key sites in activation of the protein kinase.
- SRC (Proto-oncogene tyrosine-protein kinase Src) up-regulates PAK2 by phosphorylation at Tyr130 (VLDVLKFyDSNTVKQ).
  Evidence (PMID 12215529; Homo sapiens): Pak2 became tyrosine phosphorylated in its n-terminal regulatory domain, where y130 was identified as the major phosphoacceptor site. Tyrosine phosphorylation-mediated superactivation of pak2 could be induced by overexpression of different src kinases or by inhibiting cellular tyrosine phosphatases with pervanadate and could be blocked by the src kinase inhibitor pp1 or by mutating the y130 residue.
- PPM1F (Protein phosphatase 1F) down-regulates PAK2 by dephosphorylation.
  Evidence (PMID 20016286; Homo sapiens, breast cancer cell, MCF-7 cell): Pop x2, a pp 2c serine/threonine phosphatase, is known to dephosphorylate pak and downregulate its activity.
- hsa-miR-23b-3p (microRNA) represses the expression of PAK2 by post transcriptional regulation.
  Evidence (PMID 22109528; Homo sapiens, HCT-116 cell): MiR-23b, which is downregulated in human colon cancer samples, potently mediates the multiple steps of metastasis, including tumour growth, invasion and angiogenesis in vivo .   Mutation of the putative miR-23b site(s) in the 3′-UTR of FZD7, MAP3K1 (MEKK1), PAK2, TGFβR2, RRAS2 or uPA resulted in an abrogated responsiveness to miR-23b.
- AMPK (complex: PRKAB2, PRKAG1, PRKAA2, PRKAA1, PRKAG3, PRKAG2, PRKAB1) acts, with unknown effect, on PAK2 by phosphorylation at Ser20 (APPVRMSsTIFSTGG).
  Evidence (PMID 22137581; Homo sapiens): Together, these results indicate that ampk phosphorylates endogenous ppp1r12c at s452 and pak2 at s20 in human cells.
- PRKAA2 (5'-AMP-activated protein kinase catalytic subunit alpha-2) acts, with unknown effect, on PAK2 by phosphorylation at Ser20 (APPVRMSsTIFSTGG); acting in AMPK.
  Evidence (PMID 22137581; Homo sapiens): Together, these results indicate that ampk phosphorylates endogenous ppp1r12c at s452 and pak2 at s20 in human cells.